OptFlux repository model iCyj826: Inorganic Ion Transport and Metabolism
Organism: an organism that the file does not name
1 reaction.
The model file names no subsystems; reactions are grouped by the subsystem or pathway that their identifiers have in BiGG, VMH, KEGG or MetaCyc, so a group may be only a fragment of its pathway.

1. O2 transport via diffusion (O2tpp)
   O2 [periplasm] <=> O2 [cytosol]